# MALL
Organism: Homo sapiens
Identifier: Q13021
Protein name: MAL-like protein

Regulation collected from pathway and interaction resources:
1. AR (Androgen receptor) regulates transcription of MALL [HTRIdb; PMID 20610535]
2. Binding partners, no direction known: CREB3 [HPRD, SPIKE; PMID 16189514, 17145710]; GGT7 [HuRI, IntAct; PMID 25416956, 32296183]; LDLRAD1 [HuRI, IntAct; PMID 25416956, 31515488, 32296183]; MS4A12 [HuRI, IntAct; PMID 25416956, 32296183]; MSR1 [HuRI, IntAct; PMID 25416956, 32296183]

Intercellular roles and location: intracellular, transmembrane